Transcription factor AP-1 + Phosphate (Transcription factor AP-1, JUN, UniProt P05412)

Organism: Homo sapiens
Modifications: Phosphate on JUN

Function:
Transcription factor that recognizes and binds to the enhancer heptamer motif 5'-TGA[CG]TCA-3'. Promotes activity of NR5A1 when phosphorylated by HIPK3 leading to increased steroidogenic gene expression upon cAMP signaling pathway stimulation. Involved in activated KRAS-mediated transcriptional activation of USP28 in colorectal cancer (CRC) cells (PubMed:24623306). Binds to the USP28 promoter in colorectal cancer (CRC) cells (PubMed:24623306).

Reactions it takes part in:
Mitogen-activated protein kinase 3 + Transcription factor AP-1 + Phosphate + Casein kinase II subunit alpha => Transcription factor AP-1

Regulation:
Mitogen-activated protein kinase 8 with Phosphate activates (+) Transcription factor AP-1 + Phosphate